4-oxopentanoate degradation

10 reactions in ModelSEED biochemistry, ordered through shared intermediates.

1. RXN-12561.c (rxn23003): Acetyl-CoA + Propionyl-CoA <=> CoA + beta-ketovaleryl-CoA. EC 2.3.1.9; dG'0 8.1 +/- 0.7 kcal/mol (eQuilibrator)
2. unnamed reaction (rxn46552): NADP + (R)-3-hydroxyvaleryl-CoA <=> NADPH + H+ + beta-ketovaleryl-CoA. dG'0 6.3 +/- 0.3 kcal/mol (eQuilibrator)
3. unnamed reaction (rxn42333): ATP + CoA + 3-acetylpropionic acid <=> PPi + AMP + 4-oxopentanoyl-CoA. EC 6.2.1.2; dG'0 -3.2 +/- 1.6 kcal/mol (dGPredictor)
4. unnamed reaction (rxn42439): ATP + CoA + 4-hydroxypentanoate <=> PPi + AMP + 4-hydroxypentanoyl-CoA. dG'0 -3.2 +/- 1.6 kcal/mol (dGPredictor)
5. unnamed reaction (rxn46298): ATP + 4-hydroxypentanoyl-CoA <=> ADP + H+ + 4-(phosphooxy)pentanoyl-CoA. EC 2.7.1.M16; dG'0 -4.7 +/- 0.4 kcal/mol (eQuilibrator)
6. unnamed reaction (rxn43301): 4-(phosphooxy)pentanoyl-CoA => Phosphate + 3-pentenoyl-CoA. dG'0 -1.0 +/- 0.5 kcal/mol (eQuilibrator)
7. unnamed reaction (rxn40723): 3-pentenoyl-CoA <=> Pent-2-enoyl-CoA. dG'0 0.0 +/- 0.0 kcal/mol (eQuilibrator)
8. unnamed reaction (rxn46675): H2O + Pent-2-enoyl-CoA <=> (R)-3-hydroxyvaleryl-CoA. dG'0 -0.6 +/- 0.4 kcal/mol (eQuilibrator)
9. RXN-12560.c (rxn23002): NADPH + (R)-3-hydroxyvaleryl-CoA => NADP + 3 H+ + beta-ketovaleryl-CoA. EC 1.1.1.36; dG'0 -20.6 +/- 0.7 kcal/mol (eQuilibrator)
10. unnamed reaction (rxn47064): NAD-P-OR-NOP + 4-hydroxypentanoyl-CoA <=> H+ + NADH-P-OR-NOP + 4-oxopentanoyl-CoA. EC 1.1.1.M44

Classes: Carboxylate Degradation; Degradation/Utilization/Assimilation